MNXR132124: peptide deformylase

Reaction: Met-Ala-Ser (MNXM168311) + formate (MNXM39) = N(alpha)-formyl-L-methionyl-L-alanyl-L-serine (MNXM168543) + H2O (WATER)
Mass and charge balanced.
Compounds:
- Met-Ala-Ser (MNXM168311; sabiorkM:28964), C11H21N3O5S, charge 0, SMILES CSCCC(N)C(O)=NC(C)C(O)=NC(CO)C(=O)O
- formate (MNXM39; chebi:15740), CHO2, charge -1, SMILES [H]C(=O)[O-]
- N(alpha)-formyl-L-methionyl-L-alanyl-L-serine (MNXM168543; chebi:233102), C12H20N3O6S, charge -1, SMILES CSCC[C@H](NC=O)C(=O)N[C@@H](C)C(=O)N[C@@H](CO)C(=O)[O-]
- H2O (WATER; mnx:WATER), H2O, charge 0, SMILES [H]O[H]
EC numbers: 3.5.1.88 (peptide deformylase)

The same reaction in each source database:
- SABIO-RK 13546: H2O + N-Formyl-Met-Ala-Ser = Formate + Met-Ala-Ser
